Curated chemical-gene interactions, Comparative Toxicogenomics Database
Organism: Rattus norvegicus

Interactions in context:
- the compound inhibits the reaction [Cadmium Chloride affects the localization of ACO1 protein] (PMID 25106854)
- the compound inhibits the reaction [Cadmium Chloride results in increased phosphorylation of AKT1 protein] (PMID 19233221, 21933187)
- the compound inhibits the reaction [cadmium acetate results in increased expression of ATF4 protein] (PMID 29883672)
- the compound inhibits the reaction [Cadmium Chloride results in increased phosphorylation of and results in increased activity of CAMK2A protein] (PMID 21933187)
- the compound inhibits the reaction [Cocaine promotes the reaction [DRD3 protein binds to CAMK2A protein]] (PMID 19217379)
- the compound inhibits the reaction [Excitatory Amino Acid Agents promotes the reaction [CAMK2A protein binds to DRD3 protein]] (PMID 19217379)
- the compound inhibits the reaction [Ionomycin promotes the reaction [CAMK2A protein binds to DRD3 protein]] (PMID 19217379)
- the compound inhibits the reaction [Ionomycin promotes the reaction [CAMK2A protein modified form binds to DRD3 protein]] (PMID 19217379)
- the compound inhibits the reaction [Cadmium affects the localization of CAMK2D protein] (PMID 22553113)
- the compound inhibits the reaction [Tetrachlorodibenzodioxin affects the localization of CAMK4 protein] (PMID 17973980)
- the compound inhibits the reaction [cadmium acetate results in increased cleavage of CASP12 protein] (PMID 29883672)
- the compound inhibits the reaction [cadmium acetate results in increased cleavage of CASP3 protein] (PMID 29883672)
- the compound inhibits the reaction [Methamphetamine results in increased cleavage of CASP3 protein] (PMID 26923100)
- the compound promotes the reaction [Cadmium Chloride results in increased cleavage of CASP3 protein] (PMID 19233221)
- the compound inhibits the reaction [Capsaicin results in increased phosphorylation of CREB1 protein] (PMID 15385614, 15631885)
- the compound inhibits the reaction [Nicotine results in increased phosphorylation of CREB1 protein] (PMID 21113126)
- the compound inhibits the reaction [Tetrachlorodibenzodioxin results in increased expression of CYP1A1 protein] (PMID 23298284)
- the compound inhibits the reaction [cadmium acetate results in increased expression of DDIT3 protein] (PMID 29883672)
- the compound inhibits the reaction [Ionomycin results in increased phosphorylation of DRD3 protein] (PMID 19217379)
- the compound inhibits the reaction [Cadmium Chloride results in increased phosphorylation of EGFR protein] (PMID 19233221)
- the compound inhibits the reaction [Cadmium Chloride results in increased phosphorylation of EIF4EBP1 protein] (PMID 21933187)
- the compound inhibits the reaction [diphenylditelluride results in increased phosphorylation of GFAP protein] (PMID 21879721)
- the compound inhibits the reaction [Capsaicin results in increased phosphorylation of GRIA1 protein] (PMID 12019337)
- the compound inhibits the reaction [Ionomycin results in increased secretion of HEXB protein] (PMID 14499669)
- the compound inhibits the reaction [cadmium acetate results in increased expression of HSPA5 protein] (PMID 29883672)
- the compound inhibits the reaction [Phenylephrine results in increased activity of MAP3K5 protein] (PMID 15629441)
- the compound inhibits the reaction [cadmium acetate results in increased phosphorylation of MAPK1 protein] (PMID 29883672)
- the compound inhibits the reaction [Cadmium Chloride results in increased phosphorylation of MAPK1 protein] (PMID 19233221, 21933187)
- the compound inhibits the reaction [diphenylditelluride results in increased phosphorylation of MAPK1 protein] (PMID 21879721)
- the compound inhibits the reaction [tris(1,3-dichloro-2-propyl)phosphate results in increased phosphorylation of MAPK1 protein] (PMID 28181390)
- the compound inhibits the reaction [Cadmium Chloride results in increased phosphorylation of MAPK14 protein] (PMID 21933187)
- the compound inhibits the reaction [cadmium acetate results in increased phosphorylation of MAPK3 protein] (PMID 29883672)
- the compound inhibits the reaction [Cadmium Chloride results in increased phosphorylation of MAPK3 protein] (PMID 19233221, 21933187)
- the compound inhibits the reaction [diphenylditelluride results in increased phosphorylation of MAPK3 protein] (PMID 21879721)
- the compound inhibits the reaction [tris(1,3-dichloro-2-propyl)phosphate results in increased phosphorylation of MAPK3 protein] (PMID 28181390)
- the compound inhibits the reaction [Cadmium Chloride results in increased phosphorylation of MAPK8 protein] (PMID 21933187)
- Curcumin promotes the reaction [the compound inhibits the reaction [Caffeine results in increased expression of MYH7 mRNA]] (PMID 25093688)
- the compound inhibits the reaction [Caffeine results in increased expression of MYH7 mRNA] (PMID 25093688)
- the compound promotes the reaction [Curcumin inhibits the reaction [Caffeine results in increased expression of MYH7 mRNA]] (PMID 25093688)
- the compound inhibits the reaction [diphenylditelluride results in increased phosphorylation of NEFL protein] (PMID 21879721)
- the compound inhibits the reaction [diphenylditelluride results in increased phosphorylation of NEFM protein] (PMID 21879721)
- the compound inhibits the reaction [Phenylephrine results in increased degradation of NFKBIA protein] (PMID 15629441)
- the compound inhibits the reaction [Cadmium Chloride results in increased phosphorylation of RPS6KB1 protein] (PMID 21933187)
- the compound inhibits the reaction [Cadmium Chloride results in increased phosphorylation of SRC protein] (PMID 19233221)
- the compound inhibits the reaction [diphenylditelluride results in increased phosphorylation of VIM protein] (PMID 21879721)

Effects on cell and tissue processes:
- the compound inhibits the reaction [cadmium acetate results in increased apoptotic process], in Skull, Osteoblasts, Cells, Cultured (PMID 29883672)
- the compound inhibits the reaction [Ouabain results in increased apoptotic process], in Myocytes, Cardiac, Cells, Cultured (PMID 20435043)
- the compound inhibits the reaction [[Iohexol affects ATP metabolic process] which results in decreased abundance of Adenosine Triphosphate], in Kidney (PMID 36207783)
- the compound inhibits the reaction [tris(1,3-dichloro-2-propyl)phosphate results in increased cell death], in PC12 Cells (PMID 28181390)
- the compound inhibits the reaction [Bmk NT1 toxin, Buthus martensii Karsch results in decreased cell growth], in Cerebrum, Neurons, Cells, Cultured (PMID 30940546)
- the compound inhibits the reaction [Cadmium Chloride results in decreased cell population proliferation], in Mesangial Cells, Cells, Cultured (PMID 25106854)
- the compound inhibits the reaction [tris(1,3-dichloro-2-propyl)phosphate results in decreased cell population proliferation], in PC12 Cells (PMID 28181390)
- the compound inhibits the reaction [[Iohexol affects creatinine metabolic process] which results in increased abundance of Creatinine], in Serum (PMID 36207783)
- the compound inhibits the reaction [[Iohexol results in increased detection of oxidative stress] which results in increased abundance of Malondialdehyde], in Serum (PMID 36207783)
- the compound inhibits the reaction [[Iohexol results in increased detection of oxidative stress] which results in increased abundance of Reactive Oxygen Species], in Kidney, Intracellular Space (PMID 36207783)
- the compound inhibits the reaction [3'-O-(4-benzoyl)benzoyladenosine 5'-triphosphate results in increased positive regulation of neurotransmitter secretion], in Brain, Cerebellum, Neurons, Cells, Cultured (PMID 18242779)
- the compound inhibits the reaction [Iohexol results in decreased superoxide dismutase activity], in Serum (PMID 36207783)

Compound: KN 93 (MeSH C072105)
